Isopropyl Thiogalactoside
Homo sapiens, Comparative Toxicogenomics Database, MeSH D007544

Isopropyl Thiogalactoside results in increased expression of protein:
- CDKN1A (PMID 15190207)
